# 4,5-Dihydroxyphthalate
KEGG compound C03233
Also called: 4,5-Dihydroxyphthalic acid

Properties
Formula: C8H6O6
Exact mass: 198.0164
Mol weight: 198.13

Reactions
4,5-Dihydroxyphthalate <=> 3,4-Dihydroxybenzoate + CO2 (R01635, EC 4.1.1.55)
cis-4,5-Dihydroxycyclohexa-1(6),2-diene-1,2-dicarboxylate + NAD+ <=> 4,5-Dihydroxyphthalate + NADH + H+ (R05275, EC 1.3.1.64)

Pathways
Polycyclic aromatic hydrocarbon degradation (map00624)
Metabolic pathways (map01100)
Microbial metabolism in diverse environments (map01120)
Degradation of aromatic compounds (map01220)

Modules
Phthalate degradation, phthalate => protocatechuate (M00623)

Cross-references
CAS: 63958-66-7
PubChem: 6104
ChEBI: 17199
NIKKAJI: J18.347D
